FAP1 (SGD:S000004968)
Organism: Saccharomyces cerevisiae S288C
Type: Gene Ontology causal activity model

Annotated activities:
- FAP1 has zinc ion binding [PMID 30358795]
Other statements:
- FAP1 (located in cytoplasm) [PMID 10998178]